EC 2.7.7.27: glucose-1-phosphate adenylyltransferase (BRENDA) (part 5 of 15)
Reaction: ATP + alpha-D-glucose 1-phosphate = diphosphate + ADP-glucose

Protein in Escherichia coli: studied in [Anderson 1989, Mulichak 1988, Yung 1982, Yung 1981, Kleczkowski 1991, Lee 1986, Meyer 1998, Frueauf 2001, Ballicora 2002, Meyer 1999, Ko 1996, Yep 2004, Bejar 2004, Ballicora 2004, Sakulsingharoj 2004, Bejar 2006a, Ballicora 2007, Hwang 2007, Wang 2007a, Figueroa 2011, Asencion Diez 2014, Hill 2015]; strains SG5 and CL1136 [Dietzler 1984]; mutant strain AC70R1 [Haugen 1976, Haugen 1974]; strains SG5 and CL1136; mutant strain AC70R1; SG14 [Preiss 1978]; glgC (P0A6V1) (glgC) [Salamone 2000]; glgC (P0A6V1) [Bejar 2006b]; AGPase expressed in four independent, fifth generation transgenic rice lines, CS8-3, CS8-13, CS8-18 and CS8-29 [Nagai 2009]
Reaction and mechanism in Escherichia coli: ATP + alpha-D-glucose 1-phosphate = diphosphate + ADP-alpha-D-glucose (mechanism) [Preiss 1978]
Natural substrates and products in Escherichia coli: ATP + alpha-D-glucose 1-phosphate -> diphosphate + ADP-glucose (key regulatory enzyme of starch biosynthesis) [Anderson 1989]; ATP + alpha-D-glucose 1-phosphate <=> diphosphate + ADP-glucose (first unique reaction in synthesis of alpha-1,4-glucosidic linkage) [Preiss 1978]; ATP + alpha-D-glucose 1-phosphate <=> diphosphate + ADP-glucose (major regulated step in the bacterial glycogen biosynthesis pathway) [Preiss 1978]; ATP + alpha-D-glucose 1-phosphate -> diphosphate + ADP-glucose [Meyer 1998, Nagai 2009]; ATP + alpha-D-glucose 1-phosphate -> diphosphate + ADP-glucose (major regulated step in the bacterial glycogen biosynthesis pathway) [Frueauf 2001]; ATP + alpha-D-glucose 1-phosphate <=> diphosphate + ADP-glucose (key regulatory enzyme of starch biosynthesis) [Ballicora 2002]; ATP + alpha-D-glucose 1-phosphate -> diphosphate + ADP-glucose (first committed step in synthesis of ADP-glucose) [Ballicora 2004]; ATP + alpha-D-glucose 1-phosphate <=> ADP-D-glucose + diphosphate [Ballicora 2007]
Substrates and products in Escherichia coli: ATP + alpha-D-glucose 1-phosphate -> diphosphate + ADP-glucose [Anderson 1989, Dietzler 1984, Haugen 1974, Mulichak 1988, Lee 1986, Frueauf 2001, Salamone 2000, Meyer 1999, Ballicora 2004, Bejar 2006b, Figueroa 2011, Asencion Diez 2014, Hill 2015]; ATP + alpha-D-glucose 1-phosphate <=> diphosphate + ADP-glucose [Haugen 1976, Yung 1982, Yung 1981, Kleczkowski 1991, Ballicora 2002, Ko 1996]; ATP + alpha-D-glucose 1-phosphate -> diphosphate + ADP-glucose (substrate binding studies: 1 mol glucose 1-phosphate per mol subunit, 4 mol ADP-glucose per mol tetrameric enzyme) [Preiss 1978]; ATP + alpha-D-glucose 1-phosphate <=> diphosphate + ADP-glucose (substrate binding studies: 1 mol glucose 1-phosphate per mol subunit, 4 mol ADP-glucose per mol tetrameric enzyme) [Preiss 1978]; 8-azaATP + alpha-D-glucose 1-phosphate <=> diphosphate + 8-azaADP-glucose (the photoaffinity labeling agent is used as a site specific probe of enzyme; product: reverse reaction is biphasic) [Lee 1986]; ATP + alpha-D-glucose 1-phosphate <=> ADP-D-glucose + diphosphate [Bejar 2006a]; diphosphate + ADP <=> ATP + alpha-D-glucose [Bejar 2006a]; identification of regions critically affecting kinetics and allosteric regulation of the ADP-glucose pyrophosphorylase, structure-function analysis, homology modelling, overview [Ballicora 2007]; enzyme displays a regulatory mechanism where the interaction with the allosteric activator triggers conformational changes at the level of loops containing residues Trp113 and Gln74 [Figueroa 2011]
Cofactors in Escherichia coli: ATP [Nagai 2009]
Metals and ions in Escherichia coli: Mg2+ (requirement) [Haugen 1976, Yung 1982, Yung 1981, Kleczkowski 1991, Preiss 1978, Ballicora 2002, Meyer 1999, Ko 1996]; Mg2+ (2 mol MgATP2- per mol tetrameric enzyme) [Preiss 1978]; Mg2+ [Meyer 1998, Frueauf 2001, Ballicora 2007]; Mg2+ (required) [Bejar 2004]; Mg2+ (Km value for wild-type 2.6 mM) [Bejar 2006b]
Activators (+) in Escherichia coli: 3-phosphoglycerate (activation) [Anderson 1989, Kleczkowski 1991, Preiss 1978]; D-fructose 1,6-bisphosphate (allosteric activator) [Haugen 1976, Preiss 1978]; D-fructose 6-phosphate (activation) [Yung 1982, Kleczkowski 1991, Preiss 1978]; ADP (activation, less effective than 3-phosphoglycerate) [Kleczkowski 1991]; AMP (activation, less effective than 3-phosphoglycerate) [Kleczkowski 1991]; D-fructose 1,6-bisphosphate [Kleczkowski 1991, Lee 1986, Frueauf 2001, Meyer 1999, Ko 1996, Bejar 2004, Ballicora 2004]; D-glucose 6-phosphate (activation) [Kleczkowski 1991]; pyridoxal 5'-phosphate (activation) [Kleczkowski 1991, Preiss 1978]; 1,6-Hexanediol bisphosphate (activation) [Preiss 1978]; 1,6-Hexanediol bisphosphate (D-fructose 1,6-bisphosphate analog, most effective) [Preiss 1978]; 2-keto-3-deoxy phosphogluconate (activation) [Preiss 1978]; 2-keto-3-deoxy phosphogluconate (fructose 6-phosphate and pyruvate analog, less effective than fructose bisphosphate) [Preiss 1978]; 2-oxobutyrate (slight activation, pyruvate analog) [Preiss 1978]; 3-phosphoglycerate (pH-dependent) [Preiss 1978]; 4-Pyridoxic acid 5-phosphate (activation) [Preiss 1978]; D-arabinitol 1,5-diphosphate (activation) [Preiss 1978]; D-fructose 1,6-bisphosphate (most important in vivo) [Preiss 1978]; D-ribose 5-phosphate (D-fructose 6-phosphate analog) [Preiss 1978]; D-ribose 5-phosphate-1-diphosphate (activation) [Preiss 1978]; deoxyribose 5-phosphate (activation, D-fructose 6-phosphate analog) [Preiss 1978]; glyceraldehyde 3-phosphate (less effective than fructose bisphosphate) [Preiss 1978]; Glycerol 1,3-diphosphate (activation) [Preiss 1978]; Hydroxypyruvate (slight activation, pyruvate analog) [Preiss 1978]; activator/inhibitor interaction in vivo and in vitro [Preiss 1978]; effector binding studies, structural requirements for an activator [Preiss 1978]; NADP+ (less effective than fructose bisphosphate) [Preiss 1978]; NADPH (activation) [Preiss 1978]; NADPH (no activation) [Preiss 1978]; phosphoenolpyruvate (activation) [Preiss 1978]; phosphoenolpyruvate (less effective than fructose bisphosphate) [Preiss 1978]; pyridoxal 5'-phosphate (allosteric activator) [Preiss 1978]; pyridoxal 5'-phosphate (wild-type enzyme and mutant SG14) [Preiss 1978]; sedoheptulose 1,7-diphosphate (activation) [Preiss 1978]; sedoheptulose 1,7-diphosphate (isosteric analog of fructose bisphosphate) [Preiss 1978]; 1,6-Hexanediol bisphosphate [Lee 1986]; D-fructose 1,6-bisphosphate (mainly Escherichia coli and chimeric enzyme AE containing the N-terminus of Agrobacterium tumefaciens enzyme and the C-terminus of Escherichia coli enzyme, not chimeric enzyme EA containing the N-terminus of Escherichia coli enzyme and the C-terminus of Agrobacterium tumefaciens enzyme, C-terminus of Escherichia coli is relavant for the selectivity) [Ballicora 2002]
Activators (+) in Escherichia coli: D-fructose 6-phosphate (mainly Agrobacterium tumefaciens and chimeric enzyme AE containing the N-terminus of Agrobacterium tumefaciens enzyme and the C-terminus of Escherichia coli enzyme, not chimeric enzyme EA containing the N-terminus of Escherichia coli enzyme and the C-terminus of Agrobacterium tumefaciens enzyme) [Ballicora 2002]; pyruvate (activation of chimeric enzyme EA contains the N-terminus of Escherichia coli enzyme and the C-terminus of Agrobacterium tumefaciens enzyme with higher affinity than activation of chimeric enzyme AE contains the N-terminus of Agrobacterium tumefaciens enzyme and the C-terminus of Escherichia coli enzyme) [Ballicora 2002]; AMP [Meyer 1999]; D-fructose 6-phosphate [Meyer 1999, Ko 1996]; 3-phosphoglycerate [Ko 1996]; D-glucose 6-phosphate [Ko 1996]; ADP-glucose diphosphorylase comprises two domains with a strong interaction between them. That interaction is important for allosteric properties and structural stability [Bejar 2004]; phosphoenolpyruvate [Bejar 2004]; pyridoxal 5'-phosphate [Bejar 2004]; D-fructose 1,6-bisphosphate (50% activation at 0.0364 mM for wild-type, at 0.0523 mM for mutant lacking N-terminal 3 amino acids, at 0.0887 mM for mutant lacking N-terminal 7 amino acids) [Bejar 2006a]; D-fructose 1,6-diphosphate (50% of maximal activation at 0.059 for wild-type) [Bejar 2006b]; pyruvate (pyruvate is a weak activator by itself, and synergically enhances the fructose-1,6-bisphosphate activation) [Asencion Diez 2014]
Inhibitors (-) in Escherichia coli: AMP [Dietzler 1984, Haugen 1976, Meyer 1998, Frueauf 2001, Meyer 1999, Ko 1996, Bejar 2004, Ballicora 2004]; GTP (physiological relevant inhibition) [Dietzler 1984]; phosphate (in vitro, no physiological relevance) [Dietzler 1984]; phosphate (allosteric inhibitor) [Haugen 1976, Preiss 1978]; phosphate [Kleczkowski 1991, Meyer 1999, Ko 1996]; ADP (allosteric inhibitor; not) [Preiss 1978]; AMP (allosteric inhibitor; kinetics; not; wild-type and mutant enzymes) [Preiss 1978]; Chromium adenosine triphosphate (strong) [Preiss 1978]; activator/inhibitor interaction in vivo and in vitro [Preiss 1978]; phosphoenolpyruvate [Preiss 1978, Meyer 1999]; trehalose phosphate [Preiss 1978]; 8-azaADP-glucose (photoinactivation, competitive inhibition, ADP-glucose and ATP protects) [Lee 1986]; 8-azaATP (photoinactivation, competitive inhibition, 0.5 mol/mol enzyme subunit for complete inactivation, ADP-glucose and ATP protects) [Lee 1986]; 8-N3ADPglucose [Lee 1986]; 8-N3ATP [Lee 1986]; AMP (comparison of inhibition of wild-type and chimeric enzymes) [Ballicora 2002]; ADP [Meyer 1999, Ko 1996]
Ki in Escherichia coli: Ki of AMP, effect of fructose 1,6-bisphosphate on wild-type and mutant enzymes [Preiss 1978]; 0.25 mM for 8-N3ADPglucose (pH 8.5, 37°C) [Lee 1986]; 1.25 mM for 8-N3ATP (pH 8.5, 37°C) [Lee 1986]; 0.04 mM for AMP (pH 7.6, 37°C, wild-type enzyme) [Meyer 1998]; 0.094 mM for AMP (pH 7.0, 37°C, wild-type enzyme, in the presence of a saturating concentration of fructose 1,6-bisphosphate) [Meyer 1998]; 0.3 mM for AMP (pH 7.0, 37°C, mutant enzyme P295G, in the presence of a saturating concentration of fructose 1,6-bisphosphate,) [Meyer 1998]; 0.34 mM for AMP (pH 7.0, 37°C, mutant enzyme P295N, in the presence of a saturating concentration of fructose 1,6-bisphosphate) [Meyer 1998]; 0.38 mM for AMP (pH 7.0, 37°C, mutant enzyme P295Q, in the presence of a saturating concentration of fructose 1,6-bisphosphate) [Meyer 1998]; 0.95 mM for AMP (pH 7.0, 37°C, mutant enzyme G336D, in the presence of a saturating concentration of fructose 1,6-bisphosphate) [Meyer 1998]; 0.96 mM for AMP (pH 7.0, 37°C, mutant enzyme P295E, in the presence of a saturating concentration of fructose 1,6-bisphosphate) [Meyer 1998]; 2 mM for AMP (pH 7.0, 37°C, mutant enzyme P295D, in the presence of a saturating concentration of fructose 1,6-bisphosphate) [Meyer 1998]; 4.95 mM for AMP (pH 7.0, 37°C, double mutant enzyme P295D/G336D) [Meyer 1998]; 0.06 mM for AMP (pH 7.6, 37°C, mutant enzyme D142E) [Frueauf 2001]; 0.13 mM for AMP (pH 7.6, 37°C, mutant enzyme D142A) [Frueauf 2001]; 1 mM for AMP (pH 7.6, 37°C, mutant enzyme D142N) [Frueauf 2001]; 0.007 mM for AMP (pH 8.0, 37°C, wild-type enzyme in presence of 0.1 mM fructose-1,6-bisphosphate) [Ballicora 2002]; 9 mM for AMP (pH 8.0, 37°C, the chimeric enzymes, AE contains the N-terminus of Agrobacterium tumefaciens enzyme and the C-terminus of Escherichia coli enzyme is slightly activated by AMP in the range of 0.1-2 mM) [Ballicora 2002]
KM in Escherichia coli: 0.2 mM for alpha-D-glucose 1-phosphate (pH 7.0, 37°C, strain AC70R1, kinetic study) [Haugen 1976]; 0.25 mM for alpha-D-glucose 1-phosphate (pH 7.0, 37°C, strain B, kinetic study) [Haugen 1976]; 1.2 mM for ATP (pH 7.0, 37°C, strain AC70R1, kinetic study) [Haugen 1976]; 1.3 mM for ATP (pH 7.0, 37°C, strain B, kinetic study) [Haugen 1976]; kinetic study [Preiss 1978]; effect of activators on substrate kinetic parameters of bacterial enzymes [Preiss 1978]; 0.76 mM for 8-azaATP (pH 8.5, 37°C, influence of activators on Km) [Lee 1986]; kinetic parameters [Meyer 1998]; 2.2 mM for ATP (pH 7.0, 37°C, wild-type enzyme in the absence of fructose 1,6-bisphosphate, comparison of Km of wild-type and mutant enzymes in the presence and absence of fructose 1,6-bisphosphate) [Meyer 1998]; 0.018 mM for alpha-D-glucose 1-phosphate (pH 7.6, 37°C, wild-type enzyme, comparison of Km of wild-type and mutant enzymes) [Frueauf 2001]; 0.26 mM for ATP (pH 7.6, 37°C, wild-type enzyme, comparison of Km of wild-type and mutant enzymes) [Frueauf 2001]; 0.155 mM for ATP (pH 8.0, 37°C, chimeric enzyme EA contains the N-terminus of Escherichia coli enzyme and the C-terminus of Agrobacterium tumefaciens enzyme) [Ballicora 2002]; 0.162 mM for ATP (pH 8.0, 37°C, chimeric enzyme AE contains the N-terminus of Agrobacterium tumefaciens enzyme and the C-terminus of Escherichia coli enzyme) [Ballicora 2002]; 0.3 mM for ATP (pH 8.0, 37°C, wild-type enzyme) [Ballicora 2002]; 0.39 mM for alpha-D-glucose 1-phosphate (pH 8.0, 37°C, chimeric enzyme EA contains the N-terminus of Escherichia coli enzyme and the C-terminus of Agrobacterium tumefaciens enzyme) [Ballicora 2002]; 0.45 mM for alpha-D-glucose 1-phosphate (pH 8.0, 37°C, wild-type enzyme) [Ballicora 2002]; 0.92 mM for alpha-D-glucose 1-phosphate (pH 8.0, 37°C, chimeric enzyme AE contains the N-terminus of Agrobacterium tumefaciens enzyme and the C-terminus of Escherichia coli enzyme) [Ballicora 2002]; 0.017 mM for alpha-D-glucose 1-phosphate (wild-type, pH 8.0, 37°C) [Bejar 2006b]; 0.05 mM for alpha-D-glucose 1-phosphate (mutant W274F, pH 8.0, 37°C) [Bejar 2006b]; 0.09 mM for alpha-D-glucose 1-phosphate (mutant S212Y, pH 8.0, 37°C) [Bejar 2006b]; 0.122 mM for alpha-D-glucose 1-phosphate (mutant F240M, pH 8.0, 37°C) [Bejar 2006b]; 0.16 mM for ATP (mutant D239A, pH 8.0, 37°C) [Bejar 2006b]; 0.169 mM for alpha-D-glucose 1-phosphate (mutant D239E, pH 8.0, 37°C) [Bejar 2006b]; 0.17 mM for ATP (mutant E194Q, pH 8.0, 37°C) [Bejar 2006b]
KM in Escherichia coli: 0.19 mM for ATP (mutant K195Q, pH 8.0, 37°C) [Bejar 2006b]; 0.204 mM for alpha-D-glucose 1-phosphate (mutant F240A, pH 8.0, 37°C) [Bejar 2006b]; 0.24 mM for alpha-D-glucose 1-phosphate (mutant S212A, pH 8.0, 37°C) [Bejar 2006b]; 0.264 mM for alpha-D-glucose 1-phosphate (mutant D239N, pH 8.0, 37°C) [Bejar 2006b]; 0.28 mM for ATP (mutant W274F, pH 8.0, 37°C) [Bejar 2006b]; 0.35 mM for ATP (mutant Y216F, pH 8.0, 37°C) [Bejar 2006b]; 0.367 mM for alpha-D-glucose 1-phosphate (mutant W274A, pH 8.0, 37°C) [Bejar 2006b]; 0.38 mM for ATP (mutant S212V, pH 8.0, 37°C) [Bejar 2006b]; 0.41 mM for alpha-D-glucose 1-phosphate (mutant D276E, pH 8.0, 37°C) [Bejar 2006b]; 0.41 mM for ATP (mutant S212T, pH 8.0, 37°C) [Bejar 2006b]; 0.43 mM for ATP (mutant S212Y, pH 8.0, 37°C) [Bejar 2006b]; 0.48 mM for ATP (mutant W274L, pH 8.0, 37°C) [Bejar 2006b]; 0.49 mM for ATP (mutant E194D, pH 8.0, 37°C) [Bejar 2006b]; 0.524 mM for alpha-D-glucose 1-phosphate (mutant D239A, pH 8.0, 37°C) [Bejar 2006b]; 0.525 mM for alpha-D-glucose 1-phosphate (mutant W274L, pH 8.0, 37°C) [Bejar 2006b]; 0.56 mM for ATP (mutant D239N, pH 8.0, 37°C) [Bejar 2006b]; 0.59 mM for ATP (wild-type, pH 8.0, 37°C) [Bejar 2006b]; 0.68 mM for ATP (mutant S212A, pH 8.0, 37°C) [Bejar 2006b]; 0.785 mM for alpha-D-glucose 1-phosphate (mutant Y216F, pH 8.0, 37°C) [Bejar 2006b]; 0.96 mM for ATP (mutant D239E, pH 8.0, 37°C) [Bejar 2006b]; 1.04 mM for ATP (mutant W274A, pH 8.0, 37°C) [Bejar 2006b]; 1.14 mM for ATP (mutant F240A, pH 8.0, 37°C) [Bejar 2006b]; 1.2 mM for ATP (mutant E194A, pH 8.0, 37°C) [Bejar 2006b]; 1.44 mM for alpha-D-glucose 1-phosphate (mutant E194Q, pH 8.0, 37°C) [Bejar 2006b]; 1.45 mM for alpha-D-glucose 1-phosphate (mutant D276N, pH 8.0, 37°C) [Bejar 2006b]; 1.7 mM for alpha-D-glucose 1-phosphate (mutant D276A, pH 8.0, 37°C) [Bejar 2006b]; 1.98 mM for ATP (mutant F240M, pH 8.0, 37°C) [Bejar 2006b]; 2.03 mM for ATP (mutant D276A, pH 8.0, 37°C) [Bejar 2006b]; 2.3 mM for ATP (mutant D276N, pH 8.0, 37°C) [Bejar 2006b]; 2.81 mM for alpha-D-glucose 1-phosphate (mutant E194A, pH 8.0, 37°C) [Bejar 2006b]; 4.66 mM for alpha-D-glucose 1-phosphate (mutant S212T, pH 8.0, 37°C) [Bejar 2006b]; 4.77 mM for ATP (mutant D276E, pH 8.0, 37°C) [Bejar 2006b]; 6.42 mM for alpha-D-glucose 1-phosphate (mutant S212V, pH 8.0, 37°C) [Bejar 2006b]; 6.59 mM for alpha-D-glucose 1-phosphate (mutant E194D, pH 8.0, 37°C) [Bejar 2006b]; 16.7 mM for alpha-D-glucose 1-phosphate (mutant K195Q, pH 8.0, 37°C) [Bejar 2006b]
KM in Escherichia coli: kinetics wild-type and mutant enzymes, photoaffinity labeling of the AGPase heterotetramers, overview [Hwang 2007]; 0.04 mM for alpha-D-glucose 1-phosphate (wild-type, presence of 2 mM fructose 1,6-bisphosphate, pH 8.0, 37°C) [Figueroa 2011]; 0.21 mM for alpha-D-glucose 1-phosphate (wild-type, pH 8.0, 37°C) [Figueroa 2011]; 0.32 mM for ATP (wild-type, presence of 2 mM fructose 1,6-bisphosphate, pH 8.0, 37°C) [Figueroa 2011]; 0.33 mM for alpha-D-glucose 1-phosphate (mutant W113A, pH 8.0, 37°C) [Figueroa 2011]; 0.41 mM for alpha-D-glucose 1-phosphate (mutant Q74A, pH 8.0, 37°C) [Figueroa 2011]; 0.41 mM for alpha-D-glucose 1-phosphate (mutant W113A, presence of 2 mM fructose 1,6-bisphosphate, pH 8.0, 37°C) [Figueroa 2011]; 0.47 mM for alpha-D-glucose 1-phosphate (mutant Q74A, presence of 2 mM fructose 1,6-bisphosphate, pH 8.0, 37°C) [Figueroa 2011]; 2.5 mM for ATP (mutant W113A, presence of 2 mM fructose 1,6-bisphosphate, pH 8.0, 37°C) [Figueroa 2011]; 5.8 mM for ATP (mutant W113A, pH 8.0, 37°C) [Figueroa 2011]; 7.6 mM for ATP (mutant Q74A, pH 8.0, 37°C) [Figueroa 2011]; 9.8 mM for ATP (mutant Q74A, presence of 2 mM fructose 1,6-bisphosphate, pH 8.0, 37°C) [Figueroa 2011]; 11 mM for ATP (wild-type, pH 8.0, 37°C) [Figueroa 2011]; 0.23 mM for alpha-D-glucose 1-phosphate (S0.5 value, Hill coefficient 1.0, presence of 25 mM pyruvate and 0.01 mM fructose 1,6-bisphosphate, pH 8.0, 37°C) [Asencion Diez 2014]; 0.57 mM for alpha-D-glucose 1-phosphate (S0.5 value, Hill coefficient 1.0, presence of 25 mM pyruvate, pH 8.0, 37°C) [Asencion Diez 2014]; 0.77 mM for alpha-D-glucose 1-phosphate (S0.5 value, Hill coefficient 1.0, presence of 0.01 mM fructose 1,6-bisphosphate, pH 8.0, 37°C) [Asencion Diez 2014]; 0.95 mM for alpha-D-glucose 1-phosphate (S0.5 value, Hill coefficient 1.1, pH 8.0, 37°C) [Asencion Diez 2014]; 0.99 mM for ATP (S0.5 value, Hill coefficient 3.6, presence of 25 mM pyruvate and 0.01 mM fructose 1,6-bisphosphate, pH 8.0, 37°C) [Asencion Diez 2014]; 1.67 mM for ATP (S0.5 value, Hill coefficient 2.5, presence of 25 mM pyruvate, pH 8.0, 37°C) [Asencion Diez 2014]; 5 mM for ATP (S0.5 value, Hill coefficient 2.1, presence of 0.01 mM fructose 1,6-bisphosphate, pH 8.0, 37°C) [Asencion Diez 2014]; 6.49 mM for ATP (S0.5 value, Hill coefficient 1.5, pH 8.0, 37°C) [Asencion Diez 2014]; 0.023 mM for alpha-D-glucose 1-phosphate (wild-type, S0.5 value, Hill coefficient 1.4, presence of 1.5 mM fructose 1,6-bisphosphate, pH 8.0, 37°C) [Hill 2015]; 0.12 mM for alpha-D-glucose 1-phosphate (mutant Q106A, S0.5 value, Hill coefficient 1.3, presence of 1.5 mM fructose 1,6-bisphosphate, pH 8.0, 37°C) [Hill 2015]
KM in Escherichia coli: 0.12 mM for alpha-D-glucose 1-phosphate (mutant R107A, S0.5 value, Hill coefficient 1.0, presence of 1.5 mM fructose 1,6-bisphosphate, pH 8.0, 37°C) [Hill 2015]; 0.143 mM for alpha-D-glucose 1-phosphate (mutant R115A, S0.5 value, Hill coefficient 1.7, presence of 1.5 mM fructose 1,6-bisphosphate, pH 8.0, 37°C) [Hill 2015]; 0.17 mM for alpha-D-glucose 1-phosphate (mutant P103A, S0.5 value, Hill coefficient 1.4, presence of 1.5 mM fructose 1,6-bisphosphate, pH 8.0, 37°C) [Hill 2015]; 0.17 mM for ATP (wild-type, S0.5 value, Hill coefficient 2.0, presence of 1.5 mM fructose 1,6-bisphosphate, pH 8.0, 37°C) [Hill 2015]; 0.22 mM for alpha-D-glucose 1-phosphate (mutant P103A, S0.5 value, Hill coefficient 1.1, pH 8.0, 37°C) [Hill 2015]; 0.25 mM for alpha-D-glucose 1-phosphate (mutant Q106A, S0.5 value, Hill coefficient 1.6, pH 8.0, 37°C) [Hill 2015]; 0.26 mM for alpha-D-glucose 1-phosphate (mutant R107A, S0.5 value, Hill coefficient 0.9, pH 8.0, 37°C) [Hill 2015]; 0.27 mM for alpha-D-glucose 1-phosphate (mutant Y114A, S0.5 value, Hill coefficient 0.2, presence of 1.5 mM fructose 1,6-bisphosphate, pH 8.0, 37°C) [Hill 2015]; 0.28 mM for alpha-D-glucose 1-phosphate (mutant R115A, S0.5 value, Hill coefficient 1.7, pH 8.0, 37°C) [Hill 2015]; 0.34 mM for alpha-D-glucose 1-phosphate (mutant W113A, S0.5 value, Hill coefficient 1.3, presence of 1.5 mM fructose 1,6-bisphosphate, pH 8.0, 37°C) [Hill 2015]; 0.37 mM for alpha-D-glucose 1-phosphate (wild-type, S0.5 value, Hill coefficient 1.5, pH 8.0, 37°C) [Hill 2015]; 0.43 mM for alpha-D-glucose 1-phosphate (mutant Y114A, S0.5 value, Hill coefficient 0.3, pH 8.0, 37°C) [Hill 2015]; 0.46 mM for alpha-D-glucose 1-phosphate (mutant W113A, S0.5 value, Hill coefficient 1.7, pH 8.0, 37°C) [Hill 2015]; 0.81 mM for ATP (mutant P103A, S0.5 value, Hill coefficient 1.5, presence of 1.5 mM fructose 1,6-bisphosphate, pH 8.0, 37°C) [Hill 2015]; 0.89 mM for ATP (mutant P103A, S0.5 value, Hill coefficient 1.9, pH 8.0, 37°C) [Hill 2015]; 1.3 mM for ATP (mutant R115A, S0.5 value, Hill coefficient 1.7, presence of 1.5 mM fructose 1,6-bisphosphate, pH 8.0, 37°C) [Hill 2015]; 1.63 mM for ATP (mutant R107A, S0.5 value, Hill coefficient 2.3, presence of 1.5 mM fructose 1,6-bisphosphate, pH 8.0, 37°C) [Hill 2015]; 2.3 mM for ATP (mutant Y114A, S0.5 value, Hill coefficient 1.9, presence of 1.5 mM fructose 1,6-bisphosphate, pH 8.0, 37°C) [Hill 2015]; 2.5 mM for ATP (mutant Q106A, S0.5 value, Hill coefficient 1.7, pH 8.0, 37°C) [Hill 2015]
KM in Escherichia coli: 2.5 mM for ATP (mutant R107A, S0.5 value, Hill coefficient 2.1, pH 8.0, 37°C) [Hill 2015]; 2.5 mM for ATP (mutant Y114A, S0.5 value, Hill coefficient 2.0, pH 8.0, 37°C) [Hill 2015]; 2.5 mM for ATP (wild-type, S0.5 value, Hill coefficient 2.4, pH 8.0, 37°C) [Hill 2015]; 3 mM for ATP (mutant R115A, S0.5 value, Hill coefficient 2.1, pH 8.0, 37°C) [Hill 2015]; 3.1 mM for ATP (mutant W113A, S0.5 value, Hill coefficient 1.1, presence of 1.5 mM fructose 1,6-bisphosphate, pH 8.0, 37°C) [Hill 2015]; 3.5 mM for ATP (mutant W113A, S0.5 value, Hill coefficient 1.2, pH 8.0, 37°C) [Hill 2015]; 4.4 mM for ATP (mutant Q106A, S0.5 value, Hill coefficient 1.2, presence of 1.5 mM fructose 1,6-bisphosphate, pH 8.0, 37°C) [Hill 2015]
kcat in Escherichia coli: 0.36 s-1 for ATP (mutant D276A, pH 8.0, 37°C) [Bejar 2006b]; 0.37 s-1 for ATP (mutant D276N, pH 8.0, 37°C) [Bejar 2006b]; 0.52-0.7 s-1 for ATP (mutant E194Q, pH 8.0, 37°C) [Bejar 2006b]; 1.6 s-1 for ATP (mutant S212Y, pH 8.0, 37°C) [Bejar 2006b]; 15.4 s-1 for ATP (mutant E194A, pH 8.0, 37°C) [Bejar 2006b]; 22.4 s-1 for ATP (mutant S212V, pH 8.0, 37°C) [Bejar 2006b]; 27 s-1 for ATP (mutant D276E, pH 8.0, 37°C) [Bejar 2006b]; 29 s-1 for ATP (mutant Y216F, pH 8.0, 37°C) [Bejar 2006b]; 32.7 s-1 for ATP (mutant D239A, pH 8.0, 37°C) [Bejar 2006b]; 80.7 s-1 for ATP (mutant E194Q, pH 8.0, 37°C) [Bejar 2006b]; 92.7 s-1 for ATP (mutant E194D, pH 8.0, 37°C) [Bejar 2006b]; 104 s-1 for ATP (mutant E194D, pH 8.0, 37°C) [Bejar 2006b]; 112.7 s-1 for ATP (mutant D276E, pH 8.0, 37°C) [Bejar 2006b]; 169 s-1 for ATP (mutant D239N, pH 8.0, 37°C) [Bejar 2006b]; 171.7 s-1 for ATP (mutant F240A, pH 8.0, 37°C) [Bejar 2006b]; 179 s-1 for ATP (mutant S212T, pH 8.0, 37°C) [Bejar 2006b]; 193.3 s-1 for ATP (mutant K195Q, pH 8.0, 37°C) [Bejar 2006b]; 247.5 s-1 for ATP (mutant W274L, pH 8.0, 37°C) [Bejar 2006b]; 266 s-1 for ATP (mutant W274F, pH 8.0, 37°C) [Bejar 2006b]; 347.7 s-1 for ATP (mutant D239E, pH 8.0, 37°C) [Bejar 2006b]; 370 s-1 for ATP (wild-type, pH 8.0, 37°C) [Bejar 2006b]; 371.2 s-1 for ATP (mutant S212A, pH 8.0, 37°C) [Bejar 2006b]; 384 s-1 for ATP (mutant W274A, pH 8.0, 37°C) [Bejar 2006b]; 487 s-1 for ATP (mutant F240M, pH 8.0, 37°C) [Bejar 2006b]
Specific activity in Escherichia coli: 90-110 µmol/min/mg [Haugen 1976]; 106 µmol/min/mg [Haugen 1974]; 80-100 µmol/min/mg (mutant enzymes) [Meyer 1998]; 100 µmol/min/mg (wild-type enzyme) [Meyer 1998]; 110 µmol/min/mg (double mutant enzymes) [Meyer 1998]; 27 µmol/min/mg (chimeric enzyme AE contains the N-terminus of Agrobacterium tumefaciens enzyme and the C-terminus of Escherichia coli enzyme) [Ballicora 2002]; 36 µmol/min/mg (chimeric enzyme EA contains the N-terminus of Escherichia coli enzyme and the C-terminus of Agrobacterium tumefaciens enzyme) [Ballicora 2002]; 39 µmol/min/mg (large and small subunits) [Ballicora 2002]; 148 µmol/min/mg (wild-type enzyme) [Ballicora 2002]; a radiometric assay for adenosine 5'-diphosphate (ADP)-glucose diphosphorylase that measures the synthesis of radioactive ADP-glucose with glycogen synthase [Yep 2004]; 0.5 µmol/min/mg (mutant lacking N-terminal 19 amino acids, 37°C, pH 8.0) [Bejar 2006a]; 65 µmol/min/mg (mutant lacking N-terminal 7 amino acids, 37°C, pH 8.0) [Bejar 2006a]; 86 µmol/min/mg (coexpression of mutant lacking N-terminal 15 amino acids and C-terminal 108 amino acids with C-terminal peptide of 108 amino acids, 37°C, pH 8.0) [Bejar 2006a]; 94 µmol/min/mg (mutant lacking N-terminal 3 amino acids, 37°C, pH 8.0) [Bejar 2006a]; 98 µmol/min/mg (mutant lacking N-terminal 11 amino acids, 37°C, pH 8.0) [Bejar 2006a]; 105 µmol/min/mg (mutant lacking N-terminal 15 amino acids, 37°C, pH 8.0) [Bejar 2006a]; 131 µmol/min/mg (wild-type, 37°C, pH 8.0) [Bejar 2006a]; catalytic efficiency of wild-type and mutant enzymes, overview [Hwang 2007]; 0.09 µmol/min/mg (transgenic line CS8-13) [Nagai 2009]; 0.1 µmol/min/mg (transgenic line CS8-29) [Nagai 2009]; 0.17 µmol/min/mg (transgenic line CS8-3) [Nagai 2009]; 0.19 µmol/min/mg (transgenic line CS8-18) [Nagai 2009]; 0.61 µmol/min/mg (mutant W113A, presence of 0.5 mM AMP plus 2.5 mM fructose 1,6-bisphosphate , pH 8.0, 37°C) [Figueroa 2011]; 0.63 µmol/min/mg (mutant W113A, presence of 0.5 mM AMP, pH 8.0, 37°C) [Figueroa 2011]; 0.72 µmol/min/mg (wild-type, presence of 0.5 mM AMP, pH 8.0, 37°C) [Figueroa 2011]; 0.82 µmol/min/mg (mutant Q74A, presence of 0.5 mM AMP plus 2.5 mM fructose 1,6-bisphosphate, pH 8.0, 37°C) [Figueroa 2011]; 1.05 µmol/min/mg (mutant Q74A, presence of 0.5 mM AMP, pH 8.0, 37°C) [Figueroa 2011]; 1.08 µmol/min/mg (wild-type, pH 8.0, 37°C) [Figueroa 2011]; 1.12 µmol/min/mg (mutant W113A, presence of 2.5 mM fructose 1,6-bisphosphate, pH 8.0, 37°C) [Figueroa 2011]
Specific activity in Escherichia coli: 1.45 µmol/min/mg (mutant W113A, pH 8.0, 37°C) [Figueroa 2011]; 1.6 µmol/min/mg (mutant Q74A, presence of 2.5 mM fructose 1,6-bisphosphate, pH 8.0, 37°C) [Figueroa 2011]; 1.93 µmol/min/mg (mutant Q74A, pH 8.0, 37°C) [Figueroa 2011]; 3.6 µmol/min/mg (wild-type, presence of 0.5 mM AMP plus 2.5 mM fructose 1,6-bisphosphate, pH 8.0, 37°C) [Figueroa 2011]; 47.6 µmol/min/mg (wild-type, presence of 2.5 mM fructose 1,6-bisphosphate, pH 8.0, 37°C) [Figueroa 2011]
Localisation in Escherichia coli: cytoplasm (bacterial glgC-TM gene, which codes for catalytically active, allosteric-insensitive enzyme, is introduced into seeds of Oryza sativa using an Agrobacterium tumefaciens-mediated transformation. The TM enzyme is expressed in the cytoplasm or amyloplast in Oryza sativa endosperm) [Sakulsingharoj 2004]; cytoplasm [Nagai 2009]
Source tissue in Escherichia coli: endosperm [Anderson 1989, Kleczkowski 1991, Preiss 1978]; leaf [Kleczkowski 1991, Preiss 1978]; endosperm (bacterial glgC-TM gene, which codes for catalytically active, allosteric-insensitive enzyme, is introduced into seeds of Oryza sativa using an Agrobacterium tumefaciens-mediated transformation. The TM enzyme is expressed in the cytoplasm or amyloplast in Oryza sativa endosperm) [Sakulsingharoj 2004]
Post-translational modification in Escherichia coli: side-chain modification (pyridoxal phosphate can covalently modify two distinct lysine residues by reduction with NaBH4, modification increases specific activity) [Preiss 1978]; side-chain modification (covalent modification with 8-azaATP and 8-azaADP-glucose accompanies irreversible loss of the enzyme catalytic activity, in the presence of light) [Lee 1986]; side-chain modification [Meyer 1999]
Variants in Escherichia coli: G336D (a higher activity enzyme form, 10fold decreased affinity for AMP than wild-type enzyme, higher apparent affinity for ATP than wild-type enzyme) [Meyer 1998]; P295D (extremely high activity in the absence of fructose 1,6-bisphosphate, 20fold decreased affinity for AMP than wild-type enzyme) [Meyer 1998]; P295D/G336D (the double mutant enzyme is more active in the absence of fructose 1,6-bisphosphate, with a higher affinity for fructose 1,6-bisphosphate and a lower apparent affinity for AMP than either single mutated enzyme) [Meyer 1998]; P295E (extremely high activity in the absence of fructose 1,6-bisphosphate, 10fold decreased affinity for AMP than wild-type enzyme, higher apparent affinity for ATP than wild-type enzyme) [Meyer 1998]; P295G (activity in the absence of fructose 1,6-bisphosphate is similar to wild-type enzyme) [Meyer 1998]; P295G (3fold decreased affinity for AMP than wild-type enzyme, higher apparent affinity for ATP than wild-type enzyme) [Meyer 1998]; P295N (3.4fold decreased affinity for AMP than wild-type enzyme, higher apparent affinity for ATP than wild-type enzyme) [Meyer 1998]; P295Q (3.8fold decreased affinity for AMP than wild-type enzyme, higher apparent affinity for ATP than wild-type enzyme) [Meyer 1998]; D142A (Km values are not significantly different in comparison to the wild-type enzyme, no significant changes for fructose 1,6-bisphosphate activation, Ki value of AMP 3fold increases in comparison to the wild-type enzyme) [Frueauf 2001]; D142E (47fold increase of Km value of glucose 1-phosphate and 11.5fold increase of Km value of ATP in comparison to the wild-type enzyme, activation by fructose 1,6-bisphosphate increases, no significant changes for AMP-inhibition in comparison to the wild-type enzyme) [Frueauf 2001]; D142N (Km values are not significantly different in comparison to the wild-type enzyme, Ki value of AMP 25fold increases in comparison to the wild-type enzyme) [Frueauf 2001]; construction of two chimeric enzymes, AE contains the N-terminus of Agrobacterium tumefaciens enzyme and the C-terminus of Escherichia coli enzyme and EA is the inverse construction, chimeric enzyme AE is activated by D-fructose 1,6-bisphosphate, D-fructose 6-phosphate and pyruvate, chimeric enzyme AE is only activated by pyruvate [Ballicora 2002]; deletion of 3,7,11, and 15 amino acids from N-terminus results in specific activites of mutants comparable to wild-type. Deletion of N-terminal 19 amino acids decreases the catalytic activity by two orders of magnitude. Coexpression of a mutant lacking N-terminal 15 amino acids and C-terminal 108 amino acids with C-terminal peptide of 108 amino acids recovers the sensitivity for allosteric effectors that is lost in the N-terminal deletion mutants that lack more than 7 amino acids [Bejar 2006a]

References:
[Anderson 1989] Anderson, J.M.; Hnilo, J.; Larson, R.; Okita, T.W.; Morell, M.; Preiss, J. The encoded primary sequence of a rice seed ADP-glucose pyrophosphorylase subunit and its homology to the bacterial enzyme (1989), J. Biol. Chem., 264, 12238-12242.
[Dietzler 1984] Dietzler, D.N.; Porter, S.E.; Roth, W.G.; Leckie, M.P. Identification of GTP as a physiologically relevant inhibitor of Escherichia coli ADP-glucose synthetase (1984), Biochem. Biophys. Res. Commun., 122, 289-296.
[Haugen 1976] Haugen, T.H.; Ishaque, A.; Preiss, J. Biosynthesis of bacterial glycogen. Characterization of the subunit structure of Escherichia coli B glucose-1-phosphate adenylyltransferase (EC 2.7.7.27) (1976), J. Biol. Chem., 251, 7880-7885.
[Haugen 1974] Haugen, T.H.; Ishaque, A.; Chatterjee, A.K.; Preiss, J. Purification of Escherichia coli ADPglucose pyrophosphorylase by affinity chromatography (1974), FEBS Lett., 42, 205-208.
[Mulichak 1988] Mulichak, A.M.; Skrzypczak-Jankun, E.; Rydel, T.J.; Tulinsky, A.; Preiss, J. Crystallization and preliminary diffraction data of Escherichia coli ADP glucose pyrophosphorylase (1988), J. Biol. Chem., 263, 17237-17238.
[Yung 1982] Yung, S.G.; Preiss, J. Biosynthesis of bacterial glycogen: purification and structural and immunological properties of Rhodopseudomonas sphaeroides ADPglucose synthetase (1982), J. Bacteriol., 151, 742-749.
[Yung 1981] Yung, S.G.; Preiss, J. Biosynthesis of bacterial glycogen: purification and structural properties of Rhodospirillum tenue adenosine diphosphate glucose synthetase (1981), J. Bacteriol., 147, 101-109.
[Kleczkowski 1991] Kleczkowski, L.A.; Villand, P.; Lönneborg, A.; Olsen O.A.; Lüthi, E. Plant ADP-glucose pyrophosphoylase - recent advances and biotechnological perspectives (1991), Z. Naturforsch. C, 46c, 605-612.
[Preiss 1978] Preiss, J. Regulation of adenosine diphosphate glucose pyrophosphorylase (1978), Adv. Enzymol. Relat. Areas Mol. Biol., 46, 317-381.
[Lee 1986] Lee, Y.M.; Mukherjee, S.; Preiss, J. Covalent modification of Escherichia coli ADPglucose synthetase with 8-azido substrate analogs (1986), Arch. Biochem. Biophys., 244, 585-595.
[Meyer 1998] Meyer, C.R.; Yirsa, J.; Gott, B.; Preiss, J. A kinetic study of site-directed mutants of Escherichia coli ADP-glucose pyrophosphorylase: the role of residue 295 in allosteric regulation (1998), Arch. Biochem. Biophys., 352, 247-254.
[Frueauf 2001] Frueauf, J.B.; Ballicora, M.A.; Preiss, J. Aspartate residue 142 is important for catalysis by ADP-glucose pyrophosphorylase from Escherichia coli (2001), J. Biol. Chem., 276, 46319-46325.
[Ballicora 2002] Ballicora, M.A.; Sesma, J.I.; Iglesias, A.A.; Preiss, J. Characterization of Chimeric ADPglucose Pyrophosphorylases of Escherichia coli and Agrobacterium tumefaciens. Importance of the C-Terminus on the Selectivity for Allosteric Regulators (2002), Biochemistry, 41, 9431-9437.
[Salamone 2000] Salamone, P.R.; Greene, T.W.; Kavakli, I.H.; Okita, T.W. Isolation and characterization of a higher plant ADP-glucose pyrophosphorylase small subunit homotetramer (2000), FEBS Lett., 482, 113-118.
[Meyer 1999] Meyer, C.R.; Borra, M.; Igarashi, R.; Lin, Y.S.; Springsteel, M. Characterization of ADP-glucose pyrophosphorylase from Rhodobacter sphaeroides 2.4.1: evidence for the involvement of arginine in allosteric regulation (1999), Arch. Biochem. Biophys., 372, 179-188.
[Ko 1996] Ko, J.H.; Kim, C.H.; Lee, D.S.; Kim, Y.S. Purification and characterization of a thermostable ADP-glucose pyrophosphorylase from Thermus caldophilus GK-24 (1996), Biochem. J., 319, 977-983.
[Yep 2004] Yep, A.; Bejar, C.M.; Ballicora, M.A.; Dubay, J.R.; Iglesias, A.A.; Preiss, J. An assay for adenosine 5'-diphosphate (ADP)-glucose pyrophosphorylase that measures the synthesis of radioactive ADP-glucose with glycogen synthase (2004), Anal. Biochem., 324, 52-59.
[Bejar 2004] Bejar, C.M.; Ballicora, M.A.; Gomez-Casati, D.F.; Iglesias, A.A.; Preiss, J. The ADP-glucose pyrophosphorylase from Escherichia coli comprises two tightly bound distinct domains (2004), FEBS Lett., 573, 99-104.
[Ballicora 2004] Ballicora, M.A.; Iglesias, A.A.; Preiss, J. ADP-glucose pyrophosphorylase: A regulatory enzyme for plant starch synthesis (2004), Photosynth. Res., 79, 1-24.
[Sakulsingharoj 2004] Sakulsingharoj, C.; Choi, S.B.; Hwang, S.K.; Edwards, G.E.; Bork, J.; Meyer, C.R.; Preiss, J.; Okita, T.W. Engineering starch biosynthesis for increasing rice seed weight: the role of the cytoplasmic ADP-glucose pyrophosphorylase (2004), Plant Sci., 167, 1323-1333.
[Bejar 2006a] Bejar, C.M.; Ballicora, M.A.; Iglesias, A.A.; Preiss, J. ADPglucose pyrophosphorylases N-terminus: structural role in allosteric regulation (2006), Biochem. Biophys. Res. Commun., 343, 216-221.
[Ballicora 2007] Ballicora, M.A.; Erben, E.D.; Yazaki, T.; Bertolo, A.L.; Demonte, A.M.; Schmidt, J.R.; Aleanzi, M.; Bejar, C.M.; Figueroa, C.M.; Fusari, C.M.; Iglesias, A.A.; Preiss, J. Identification of regions critically affecting kinetics and allosteric regulation of the Escherichia coli ADP-glucose pyrophosphorylase by modeling and pentapeptide-scanning mutagenesis (2007), J. Bacteriol., 189, 5325-5333.
[Bejar 2006b] Bejar, C.M.; Jin, X.; Ballicora, M.A.; Preiss, J. Molecular architecture of the glucose 1-phosphate site in ADP-glucose pyrophosphorylases (2006), J. Biol. Chem., 281, 40473-40484.
[Hwang 2007] Hwang, S.K.; Hamada, S.; Okita, T.W. Catalytic implications of the higher plant ADP-glucose pyrophosphorylase large subunit (2007), Phytochemistry, 68, 464-477.
[Wang 2007a] Wang, Z.; Chen, X.; Wang, J.; Liu, T.; Liu, Y.; Zhao, L.; Wang, G. Increasing maize seed weight by enhancing the cytoplasmic ADP-glucose pyrophosphorylase activity in transgenic maize plants (2007), Plant Cell Tissue Organ Cult., 88, 83-92.
[Nagai 2009] Nagai, Y.S.; Sakulsingharoj, C.; Edwards, G.E.; Satoh, H.; Greene, T.W.; Blakeslee, B.; Okita, T.W. Control of starch synthesis in cereals: metabolite analysis of transgenic rice expressing an up-regulated cytoplasmic ADP-glucose pyrophosphorylase in developing seeds (2009), Plant Cell Physiol., 50, 635-643.
[Figueroa 2011] Figueroa, C.M.; Esper, M.C.; Bertolo, A.; Demonte, A.M.; Aleanzi, M.; Iglesias, A.A.; Ballicora, M.A. Understanding the allosteric trigger for the fructose-1,6-bisphosphate regulation of the ADP-glucose pyrophosphorylase from Escherichia coli (2011), Biochimie, 93, 1816-1823.
[Asencion Diez 2014] Asencion Diez, M.D.; Aleanzi, M.C.; Iglesias, A.A.; Ballicora, M.A. A novel dual allosteric activation mechanism of Escherichia coli ADP-glucose pyrophosphorylase: the role of pyruvate (2014), PLoS ONE, 9, e103888.
[Hill 2015] Hill, B.L.; Wong, J.; May, B.M.; Huerta, F.B.; Manley, T.E.; Sullivan, P.R.; Olsen, K.W.; Ballicora, M.A. Conserved residues of the Pro103-Arg115 loop are involved in triggering the allosteric response of the Escherichia coli ADP-glucose pyrophosphorylase (2015), Protein Sci., 24, 714-728.